Nanoparticle-mediated autophagy
Exploiting Nanomaterial-mediated Autophagy for Cancer Therapy. Weijun Wei, et al. Small Methods. ;3(2):1800365. PMC6660170, Figure 1

Nanoparticle-mediated autophagy. (a) Autophagy involves the sequestration and subsequent degradation of nanomaterials. After entrance into the cytoplasm, nanomaterials may be sequestered and deposited within autophagosomes, and fusion of autophagosomes with lysosomes will form autolysosomes, which will result in the breakdown and degradation of encapsulated foreign or aberrant nanomaterials. (b) Nanomaterials may also induce autophagy through upregulating oxidative stress and/or affecting the intracellular signaling pathways (e.g., Akt-mTOR signaling pathway) which may regulate the expression of genes/proteins necessary for autophagosome formation. Figure adapted with permission from.[] Copyright © 2012 BioMed Central Ltd.

Automatic matches of the figure's words to Homo sapiens gene names (unchecked): MTOR, ATG5, ATG12, ATG7, MT-TA
